Candidate Homo sapiens genes, from OCR of the figure and alias matching: MAPK1, PDGFD, MAPK3, MAP2K1, PDGFC, PDGFA, PDGFRA, PDGFB, MAP2K2

Caption: Cilia-dependent PDGFR signaling. The G-protein coupled receptors such as platelet-derived growth factor receptor (PDGFRα) are located at the cilia membrane. The PDGFR pathway is initiated with PDGF ligand binding to their receptors and inducing cellular responses through downstream signaling pathways such as the MEK/ERK cascade.
Paper: Primary Cilium-Dependent Signaling Mechanisms. Rajasekharreddy Pala, et al. Int J Mol Sci. 2017 Nov;18(11):2272. PMC5713242, F5
Pathway figure: Cilia-dependent PDGFR signaling
